Automatic matches of the figure's words to Homo sapiens gene names (unchecked): MIR3960, BMP2, SMAD6, SMAD5, SMAD1, SMAD4
Automatic matches of the figure's words to Mus musculus gene names (unchecked): Mir3960, Bmp2, Smad6, Smad5, Smad1, Smad4, te

Caption: BMP signaling pathway including microRNA regulation.
Paper: MicroRNAs and Bone Regeneration. Tomoyuki Nakasa, et al. Curr Genomics. 2015 Dec;16(6):441-452. PMC4765532, F2
Pathway figure: BMP signaling pathway including microRNA regulation
